Olfr1412 (MGI:MGI:3031246)
Organism: Mus musculus
Type: Gene Ontology causal activity model

Annotated activities:
- Or9s27 acts causally upstream of or within G protein-coupled receptor signaling pathway [sequence alignment: PMID 14611657]
- Or9s27 acts causally upstream of or within sensory perception of smell [sequence alignment: PMID 14611657]
- Or9s27 has olfactory receptor activity [sequence alignment: PMID 14611657]
Other statements:
- Or9s27 (located in membrane) [sequence alignment: PMID 14611657]